MNXR154917: Brassicasterol synthesis

Reaction: brassicasterol (MNXM1370963) + NADP(+) (MNXM5) = H(+) (MNXM1) + NADPH (MNXM738702) + ergosterol (MNXM741449)
Mass and charge balanced.
Compounds:
- brassicasterol (MNXM1370963; chebi:3168), C28H46O, charge 0, SMILES CC(C)[C@@H](C)/C=C/[C@@H](C)[C@H]1CC[C@H]2[C@@H]3CC=C4C[C@@H](O)CC[C@]4(C)[C@H]3CC[C@]12C
- NADP(+) (MNXM5; chebi:58349), C21H25N7O17P3, charge -3, SMILES NC(=O)C1=CC=C[N+]([C@@H]2O[C@H](COP(=O)([O-])OP(=O)([O-])OC[C@H]3O[C@@H](N4C=NC5=C4N=CN=C5N)[C@H](OP(=O)([O-])[O-])[C@@H]3O)[C@@H](O)[C@H]2O)=C1
- H(+) (MNXM1; mnx:PROTON), H, charge 1, SMILES [H+]
- NADPH (MNXM738702; chebi:57783), C21H26N7O17P3, charge -4, SMILES NC(=O)C1=CN([C@@H]2O[C@H](COP(=O)([O-])OP(=O)([O-])OC[C@H]3O[C@@H](N4C=NC5=C4N=CN=C5N)[C@H](OP(=O)([O-])[O-])[C@@H]3O)[C@@H](O)[C@H]2O)C=CC1
- ergosterol (MNXM741449; chebi:16933), C28H44O, charge 0, SMILES CC(C)[C@@H](C)/C=C/[C@@H](C)[C@H]1CC[C@H]2C3=CC=C4C[C@@H](O)CC[C@]4(C)[C@H]3CC[C@]12C

The same reaction in each source database:
- BiGG BRASSSTRLS_c (Brassicasterol synthesis): Nicotinamide adenine dinucleotide phosphate + Brassicasterol = H+ + Nicotinamide adenine dinucleotide phosphate - reduced + Ergosterol C28H44O
